Pathway figure: Golgi as a “Proton Sink” in Cancer
Paper: The Golgi as a “Proton Sink” in Cancer. Koen M. O. Galenkamp, et al. Front Cell Dev Biol. 2021;9:664295. PMC8155353, F1
Automatic matches of the figure's words to Mus musculus gene names (unchecked): H1, H20, Tmem165

Caption: The Golgi contains proton channels and inherent properties that may convert the organelle into a proton sink in cancer. (A) The Golgi is an acidic organelle that shows a decreasing pH gradient along the sub-compartments, eventually leading to the formation of acidic secretory vesicles and granules. The luminal proton concentration is 10–100 times higher as the cytosol and thus the organelle may function as a proton repository that contributes to the upkeep of an alkaline intracellular pH (pHi) in cancer cells. The resting pH of the Golgi and vesicles is thought to be mediated by proton loading and counter ion conductance. Additionally, a proton leak pathway allows for reducing luminal proton content, but the pathway is suggested to be absent in secretory vesicles. (B) Ion channels at the Golgi regulate the luminal H+ content. V-ATPase: Vacuolar H+-ATPases load the lumen constitutively with protons in an ATP-dependent manner. NHE7/8: Sodium-hydrogen exchanger 7 (NHE7) has been implicated in proton loading by exchanging protons for luminal Na+. However, the directionality of NHEs at the Golgi is debated since other studies propose that NHE7 and NHE8 function as a proton leak pathway. AE2a: Anion exchanger 2a is a Golgi-residing AE2 isoform that buffers the Golgi through HCO3– loading in exchange for Cl–. The buffering presents a sought-after proton leak pathway by providing means to neutralize luminal protons through the production of water and carbon dioxide, which can exit the lumen through diffusion. The directionality of AE2 is reversible and therefore bicarbonate influx is gradient-dependent. GPHR: Golgi pH regulator loads the lumen with Cl– in a voltage-gated manner. Hence, it provides the chloride ions required for counterion conductance to sustain the constitutive activity of V-ATPases. In addition, GHPR is thought to provide the chloride ions to allow for AE2a-mediated HCO3– buffering. TMEM165: Transmembrane protein 165 ion selectivity and directionality is still under investigation but data points toward Ca2+/Mn2+ transport in exchange for H+. (C) Secretory vesicles are targeted for exocytosis and thus present a pathway by which the Golgi may target protons to the extracellular space and convert the Golgi into a proton sink by siphoning off cytosolic H+. Secretion is upregulated in cancer, but the role in regulating pHi homeostasis remains to be determined. (D) In response to an acidic extracellular environment, lysosomes have been shown to be targeted for exocytosis, thereby maintaining an alkaline pHi and protecting the cells from extracellular acid.
